EC 1.12.98.2: 5,10-methenyltetrahydromethanopterin hydrogenase

Other names: H2-dependent methylene-H4MPT dehydrogenase; H2-forming N(5),N(10)-methylenetetrahydromethanopterin dehydrogenase; hydrogen:N(5),N(10)-methenyltetrahydromethanopterin oxidoreductase; N(5),N(10)-methenyltetrahydromethanopterin hydrogenase; nonmetal hydrogenase
Class: Oxidoreductases (EC 1.-.-.-) > Acting on hydrogen as donors (EC 1.12.-.-) > With other, known, acceptors (EC 1.12.98.-)
Reaction catalysed:
- 5,10-methenyl-5,6,7,8-tetrahydromethanopterin + H2 = 5,10-methylenetetrahydromethanopterin + H(+)
Rhea reactions: 5,10-methenyl-5,6,7,8-tetrahydromethanopterin + H2 = 5,10-methylenetetrahydromethanopterin + H(+) (RHEA:20017)
Comments:
- Does not catalyze the reduction of artificial dyes.
- Does not by itself catalyze a H2/H(+) exchange reaction.
- Does not contain nickel or iron-sulfur clusters.
- Formerly EC 1.12.99.4.
Pathways recorded on its proteins:
- One-carbon metabolism; methanogenesis from CO(2); 5,10-methylene-5,6,7,8-tetrahydromethanopterin from 5,10-methenyl-5,6,7,8-tetrahydromethanopterin (hydrogen route) (13)

Swiss-Prot proteins (13 in 13 organisms):
- Methanocaldococcus jannaschii (strain ATCC 43067 / DSM 2661 / JAL-1 / JCM 10045 / NBRC 100440) (Methanococcus jannaschii): hmd (Q58194)
- Methanococcus maripaludis (strain C5 / ATCC BAA-1333): hmd (A4G064)
- Methanococcus maripaludis (strain C7 / ATCC BAA-1331): hmd (A6VIB6)
- Methanococcus maripaludis (strain DSM 14266 / JCM 13030 / NBRC 101832 / S2 / LL): hmd (Q6M0Z1)
- Methanococcus vannielii (strain ATCC 35089 / DSM 1224 / JCM 13029 / OCM 148 / SB): hmd (A6URB0)
- Methanococcus voltae: hmd (Q50840)
- Methanopyrus kandleri (strain AV19 / DSM 6324 / JCM 9639 / NBRC 100938): hmd (Q02394)
- Methanothermobacter marburgensis (strain ATCC BAA-927 / DSM 2133 / JCM 14651 / NBRC 100331 / OCM 82 / Marburg) (Methanobacterium thermoautotrophicum): hmd (P32440)
- Methanothermobacter thermautotrophicus (Methanobacterium thermoformicicum): hmd (Q50758)
- Methanothermobacter thermautotrophicus (strain ATCC 29096 / DSM 1053 / JCM 10044 / NBRC 100330 / Delta H) (Methanobacterium thermoautotrophicum): hmd (O27211)
- Methanothermobacter thermautotrophicus (strain Winter) (Methanobacterium thermoautotrophicum): hmd (P81221)
- Methanothermobacter wolfeii (Methanobacterium wolfei): hmd (P32441)
- Methanothermococcus thermolithotrophicus (Methanococcus thermolithotrophicus): hmd (Q50759)
